A KEGG module

Reaction steps
1. Nicotine => (S)-6-Hydroxynicotine. Nicotine + Acceptor + H2O <=> (S)-6-Hydroxynicotine + Reduced acceptor (R02860, EC 1.5.99.4); catalysed by nicotine dehydrogenase subunit A (ndhA, K19818), nicotine dehydrogenase subunit B (ndhB, K19819), nicotine dehydrogenase subunit C (ndhC, K19820).
2. (S)-6-Hydroxynicotine => 5-(6-Hydroxypyridin-3-yl)-1-methyl-3,4-dihydro-2H-pyrrol-1-ium. (S)-6-Hydroxynicotine + Oxygen <=> 5-(6-Hydroxypyridin-3-yl)-1-methyl-3,4-dihydro-2H-pyrrol-1-ium + Hydrogen peroxide (R13642); catalysed by (S)-6-hydroxynicotine oxidase (nctB, 6-hlno, K19826).
3. New starting compound: (R)-Nicotine => (R)-6-Hydroxynicotine. (R)-Nicotine + Acceptor + H2O <=> (R)-6-Hydroxynicotine + Reduced acceptor (R07946, EC 1.5.99.4); catalysed by nicotine dehydrogenase subunit A (ndhA, K19818), nicotine dehydrogenase subunit B (ndhB, K19819), nicotine dehydrogenase subunit C (ndhC, K19820).
4. (R)-6-Hydroxynicotine => 5-(6-Hydroxypyridin-3-yl)-1-methyl-3,4-dihydro-2H-pyrrol-1-ium. (R)-6-Hydroxynicotine + Oxygen <=> 5-(6-Hydroxypyridin-3-yl)-1-methyl-3,4-dihydro-2H-pyrrol-1-ium + Hydrogen peroxide (R13644); catalysed by (R)-6-hydroxynicotine oxidase (6-hdno, K19890).
5. 5-(6-Hydroxypyridin-3-yl)-1-methyl-3,4-dihydro-2H-pyrrol-1-ium => 6-Hydroxypseudooxynicotine. 5-(6-Hydroxypyridin-3-yl)-1-methyl-3,4-dihydro-2H-pyrrol-1-ium + H2O <=> 6-Hydroxypseudooxynicotine (R13643, EC 1.5.3.5, 1.5.3.6).
6. 6-Hydroxypseudooxynicotine => 2,6-Dihydroxypseudooxynicotine. 6-Hydroxypseudooxynicotine + Acceptor + H2O <=> 2,6-Dihydroxypseudooxynicotine + Reduced acceptor (R07514, EC 1.5.99.14); catalysed by 6-hydroxypseudooxynicotine dehydrogenase subunit alpha (kdhA, K19185), 6-hydroxypseudooxynicotine dehydrogenase subunit beta (kdhB, K19186), 6-hydroxypseudooxynicotine dehydrogenase subunit gamma (kdhL, K19187).
7. 2,6-Dihydroxypseudooxynicotine => 2,6-Dihydroxypyridine + 4-Methylaminobutyrate. 2,6-Dihydroxypseudooxynicotine + H2O <=> 2,6-Dihydroxypyridine + 4-Methylaminobutyrate (R07515, EC 3.7.1.19); catalysed by 2,6-dihydroxypseudooxynicotine hydrolase (dhponh, K19188).
8. 4-Methylaminobutyrate => Succinate semialdehyde. 4-Methylaminobutyrate + Oxygen + H2O <=> Succinate semialdehyde + Methylamine + Hydrogen peroxide (R10101, EC 1.5.3.21); catalysed by 4-methylaminobutanoate oxidase (methylamine-forming) (mao, K20155).

Required orthologs, block by block
1. complex of nicotine dehydrogenase subunit A (ndhA, K19818) + nicotine dehydrogenase subunit B (ndhB, K19819) + nicotine dehydrogenase subunit C (ndhC, K19820)
2. (S)-6-hydroxynicotine oxidase (nctB, 6-hlno, K19826) or (R)-6-hydroxynicotine oxidase (6-hdno, K19890)
3. complex of 6-hydroxypseudooxynicotine dehydrogenase subunit alpha (kdhA, K19185) + 6-hydroxypseudooxynicotine dehydrogenase subunit beta (kdhB, K19186) + 6-hydroxypseudooxynicotine dehydrogenase subunit gamma (kdhL, K19187)
4. 2,6-dihydroxypseudooxynicotine hydrolase (dhponh, K19188)
5. optionally 4-methylaminobutanoate oxidase (methylamine-forming) (mao, K20155)

Logical definition
K19818+K19819+K19820 (K19826,K19890) K19185+K19186+K19187 K19188 -K20155

Organisms with the complete set
  6 genomes: Bacteria 6
  Including Rhodococcus opacus B4, Rhodococcus opacus PD630, Arthrobacter sp. TES, Paenarthrobacter nicotinovorans, Paenarthrobacter sp. YJN-5, Nocardioides sp. JS614

This module is Nicotine degradation, pyridine pathway, nicotine => 2,6-dihydroxypyridine/succinate semialdehyde.
KEGG module M00810
Class: Pathway modules > Metabolism of cofactors and vitamins > Cofactor and vitamin metabolism

Pathways
  Nicotinate and nicotinamide metabolism (map00760)
  Metabolic pathways (map01100)
  Microbial metabolism in diverse environments (map01120)

References
  Qiu J et al. Functional identification of two novel genes from Pseudomonas sp. strain HZN6 involved in the catabolism of nicotine. Appl Environ Microbiol 78:2154-60 (2012) doi:10.1128/AEM.07025-11
